Rixosome
Homo sapiens, CORUM

The rixosome contributes to silencing of many Polycomb targets in human cells. The rixosome associates with human polycomb repressive complexes and is enriched at promoters of Polycomb target genes.

Functions: nucleus; rRNA processing; negative regulation of gene expression
Cell line: HEK 293FT cells
Purification: coimmunoprecipitation
Reference: PMID 35355014

Subunits (7):
- LAS1L (LAS1 like ribosome biogenesis factor): Ribosomal biogenesis protein LAS1L
- MDN1 (midasin AAA ATPase 1): Midasin
- NOL9 (nucleolar protein 9): Polynucleotide 5'-hydroxyl-kinase NOL9
- PELP1 (proline, glutamate and leucine rich protein 1): Proline-, glutamic acid- and leucine-rich protein 1
- SENP3 (SUMO specific peptidase 3): Sentrin-specific protease 3
- TEX10 (testis expressed 10): Testis-expressed protein 10
- WDR18 (WD repeat domain 18): WD repeat-containing protein 18
